Imidazole glycerol phosphate synthase hisHF (HIS7, UniProt P33734)

Organism: Saccharomyces cerevisiae S288C
EC: 2.4.2.-; 4.1.3.-

Reactions catalysed:
Phosphoribulosylformimino-AICAR-P + L-Glutamine => L-Glutamic acid + Hydrogen Ion + AICAR + D-Erythro-imidazole-glycerol-phosphate

Function:
IGPS catalyzes the conversion of PRFAR and glutamine to IGP, AICAR and glutamate. The glutamine amidotransferase domain provides the ammonia necessary to the cyclase domain to produce IGP and AICAR from PRFAR.